Equation: a nucleoside 5'-phosphate + ATP = a 5'-phosphonucleoside 3'-diphosphate + AMP + H(+)
Left side:
- a nucleoside 5'-phosphate [nucleoside 5'-phosphate dianion]: CHEBI:57867; formula C5H7O6PR2, charge -2; SMILES [1*][C@@H]1O[C@H](COP(=O)([O-])[O-])[C@@H](O)[C@H]1[2*]
- ATP [ATP(4−)]: CHEBI:30616; formula C10H12N5O13P3, charge -4; SMILES Nc1ncnc2c1ncn2[C@@H]1O[C@H](COP(=O)([O-])OP(=O)([O-])OP(=O)([O-])[O-])[C@@H](O)[C@H]1O
Right side:
- a 5'-phosphonucleoside 3'-diphosphate [5'-phosphonucleoside 3'-diphosphate(5−)]: CHEBI:144554; formula C5H6O12P3R2, charge -5; SMILES *[C@@H]1[C@H](OP(=O)([O-])OP(=O)([O-])[O-])[C@@H](COP(=O)([O-])[O-])O[C@H]1*
- AMP [adenosine 5'-monophosphate(2−)]: CHEBI:456215; formula C10H12N5O7P, charge -2; SMILES Nc1ncnc2c1ncn2[C@@H]1O[C@H](COP(=O)([O-])[O-])[C@@H](O)[C@H]1O
- H(+) [hydron]: CHEBI:15378; formula H, charge 1; SMILES [H+]
Reaction SMILES (left to right): [1*][C@@H]1O[C@H](COP(=O)([O-])[O-])[C@@H](O)[C@H]1[2*].NC1=NC=NC2=C1N=CN2[C@@H]1O[C@H](COP(=O)([O-])OP(=O)([O-])OP(=O)([O-])[O-])[C@@H](O)[C@H]1O>>*[C@@H]1[C@H](OP(=O)([O-])OP(=O)([O-])[O-])[C@@H](COP(=O)([O-])[O-])O[C@H]1*.NC1=NC=NC2=C1N=CN2[C@@H]1O[C@H](COP(=O)([O-])[O-])[C@@H](O)[C@H]1O.[H+]
Status: approved, chemically balanced.

Literature: PMID:7765711

Enzyme classification: EC 2.7.6.4, nucleotide diphosphokinase
Gene Ontology function: GO:0050148 nucleotide diphosphokinase activity
Cross-references: MetaCyc NUCLEOTIDE-PYROPHOSPHOKINASE-RXN; KEGG R03258
Comment: Published in: "Isolation and identification of ATP:nucleotide pyrophosphotransferase-producing microorganism." Murao, S. and Nishino, T. Agric. Biol. Chem. 38 (1974) 2483–2489 "Purification and some properties of ATP:nucleotide pyrophosphotransferase of Streptomyces adephospholyticus." Nishino, T. and Murao, S. Agric. Biol. Chem. 38 (1974) 2491–2496 "Characterization of pyrophosphoryl transfer reaction of ATP:nucleotide pyrophosphotransferase." Nishino, T. and Murao, S. Agric. Biol. Chem. 39 (1975) 1007–1014.
Rhea entry RHEA:12713.
